Caption: Metabolic pathway of fungal amino acids and changes in differential metabolites in P. ostreatus under heat stress.
Paper: Metabolic Response of Pleurotus ostreatus to Continuous Heat Stress. Zhiyu Yan, et al. Front Microbiol. 2019;10:3148. PMC6990131, F5
Pathway figure: Metabolic pathway of fungal amino acids and changes in differential metabolites in P
